# 2-Amino-1,5-anhydro-2-deoxyglucitol
KEGG compound C21416

## Properties
- Formula: C6H14NO7P
- Exact mass: 243.0508
- Mol weight: 243.1516

## Reactions
- NDP-1-epi-valienol + 2-Amino-1,5-anhydro-2-deoxyglucitol <=> Salbostatin 6'-phosphate + NDP (R11250, EC 2.5.1.135)

## Cross-references
- PubChem: 328082959
- ChEBI: 182942
